# Cidofovir
KEGG compound C06909
Also called: Cidofovir anhydrous

## Properties
Formula: C8H14N3O6P
Exact mass: 279.0620
Mol weight: 279.19

## Classification
Anatomical Therapeutic Chemical (ATC) classification > J ANTIINFECTIVES FOR SYSTEMIC USE > J05 ANTIVIRALS FOR SYSTEMIC USE > J05A DIRECT ACTING ANTIVIRALS > J05AB Nucleosides and nucleotides excl. reverse transcriptase inhibitors > J05AB12 Cidofovir
Drug groups > Antiviral > DG01937  Anti-cytomegalovirus agent > DG00648  Cidofovir

## Comment
ATC code: J05AB12
Drug group: DG00648

## Cross-references
CAS: 113852-37-2
PubChem: 9126
ChEBI: 3696
J-GLOBAL: J407.193J
